MNXR136220: anteisopentadecanoyl-phosphatidate cytidylyltransferase

Reaction: CTP + 1,2-dianteisopentadecanoyl-sn-glycerol 3-phosphate = diphosphate + CDP-1,2-dianteisopentadecanoylglycerol
Not balanced or not checked.
Compounds:
- CTP (MNXM1103718; chebi:37563), C9H12N3O14P3, charge -4, SMILES NC1=NC(=O)N([C@@H]2O[C@H](COP(=O)([O-])OP(=O)([O-])OP(=O)([O-])[O-])[C@@H](O)[C@H]2O)C=C1
- 1,2-dianteisopentadecanoyl-sn-glycerol 3-phosphate (MNXM6574; seedM:cpd15681)
- diphosphate (MNXM11; chebi:33019), HO7P2, charge -3, SMILES [H]OP(=O)([O-])OP(=O)([O-])[O-]
- CDP-1,2-dianteisopentadecanoylglycerol (MNXM8378; seedM:cpd15687)
EC numbers: 2.7.7.41 (phosphatidate cytidylyltransferase)

The same reaction in each source database:
- ModelSEED rxn10224 (anteisopentadecanoyl-phosphatidate cytidylyltransferase): CTP + 1,2-dianteisopentadecanoyl-sn-glycerol 3-phosphate = PPi + H+ + CDP-1,2-dianteisopentadecanoylglycerol
